Organism: Homo sapiens
Source: UniProt family, family

Members (13):
- ANPEP, AOPEP, ENPEP, ERAP1, ERAP2, LNPEP, LTA4H, LVRN, NPEPPS, NPEPPSL1, RNPEP, RNPEPL1, TRHDE

Category: Peptidase M1